Mrps24 (MGI:MGI:1928142)
Organism: Mus musculus
Type: Gene Ontology causal activity model

Annotated activities:
- Mrps24 has structural constituent of ribosome [sequence similarity: PMID 10938081]
Other statements:
- Mrps24 (located in mitochondrion) [high throughput direct assay: PMID 18614015]
- Mrps24 (part of mitochondrial small ribosomal subunit) [sequence similarity: PMID 10938081]